Organism: Drosophila yakuba (Fruit fly)

Sub-pathway: L-kynurenine from L-tryptophan
Step 1 of 2: Tryptophan 2,3-dioxygenase, gene v, UniProt B4PYW0, EC 1.13.11.11
  L-tryptophan + O2 = N-formyl-L-kynurenine [RHEA:24536]
  Cofactors: heme
  Evidence for the pathway: by sequence model

Pathway: L-tryptophan degradation via kynurenine pathway (amino-acid degradation) in Drosophila yakuba (Fruit fly).
